MNXR134383: reaction in the MetaNetX namespace

Reaction: hexano-6-lactone (MNXM2682) = 6-oxohexanoate (MNXM831)
Not balanced or not checked.
Compounds:
- hexano-6-lactone (MNXM2682; chebi:17915), C6H10O2, charge 0, SMILES O=C1CCCCCO1
- 6-oxohexanoate (MNXM831; chebi:18322), C6H9O3, charge -1, SMILES O=CCCCCC(=O)[O-]

The same reaction in each source database:
- ModelSEED rxn02664: 2-Oxepanone = 6-Oxohexanoate
